Ligand: Insl3
Organism: Mus musculus
Protein name: Insulin-like 3

Receptors in cell-cell communication lists:
1. Rxfp2 (Relaxin receptor 2): listed by Baccin 2020, Cain 2020, CellChatDB v2, CellTalkDB, ConnectomeDB2025, Ding 2016, LIANA mouse consensus, NicheNet v1, Skelly 2018, Yuzwa 2016; RLN signalling; secreted signaling; KEGG: mmu04080; inferred from the human pair; secreted ligand; curators' verdict: not expressed; PMID 24478759, 12114498, 15649866, 16411781, 20560146
2. Rxfp1 (Relaxin receptor 1): listed by CellChatDB v2, CellTalkDB, ConnectomeDB2025, LIANA mouse consensus, NicheNet v1; RLN signalling; secreted signaling; KEGG: mmu04080; inferred from the human pair; predicted; PMID 25761609, 16411781
3. Adcyap1r1 (Pituitary adenylate cyclase-activating polypeptide type I receptor): listed by LIANA mouse consensus, NicheNet v1; predicted
4. Adrb2 (Beta-2 adrenergic receptor): listed by LIANA mouse consensus, NicheNet v1; predicted
5. Adrb3 (Beta-3 adrenergic receptor): listed by LIANA mouse consensus, NicheNet v1; predicted
6. Gpr20 (G protein-coupled receptor 20): listed by LIANA mouse consensus, NicheNet v1; predicted
7. Gpr84 (G protein-coupled receptor 84): listed by LIANA mouse consensus, NicheNet v1; predicted
8. Pth1r (Parathyroid hormone/parathyroid hormone-related peptide receptor): listed by LIANA mouse consensus, NicheNet v1; predicted
9. Ramp2 (Receptor activity-modifying protein 2): listed by LIANA mouse consensus, NicheNet v1; predicted
10. Ramp3 (Receptor activity-modifying protein 3): listed by LIANA mouse consensus, NicheNet v1; predicted
11. Rxfp3 (Relaxin-3 receptor 1): listed by CellChatDB v2, LIANA mouse consensus; RLN signalling; secreted signaling; KEGG: mmu04080
12. Rxfp4 (Relaxin-3 receptor 2): listed by CellChatDB v2, LIANA mouse consensus; RLN signalling; secreted signaling; KEGG: mmu04080
13. Tshr (Thyrotropin receptor): listed by LIANA mouse consensus, NicheNet v1; predicted
14. Vipr1 (Vasoactive intestinal polypeptide receptor 1): listed by LIANA mouse consensus, NicheNet v1; predicted
15. Adora2a (Adenosine receptor A2a): listed by NicheNet v1; predicted
16. Adora2b (Adenosine receptor A2b): listed by NicheNet v1; predicted
17. Adrb1 (Beta-1 adrenergic receptor): listed by NicheNet v1; predicted
18. Alk (ALK tyrosine kinase receptor): listed by NicheNet v1; predicted
19. Avpr2 (Vasopressin V2 receptor): listed by NicheNet v1; predicted
20. Calcr (Calcitonin receptor): listed by NicheNet v1; predicted
21. Calcrl (Calcitonin gene-related peptide type 1 receptor): listed by NicheNet v1; predicted
22. Crhr1 (Corticotropin-releasing hormone receptor 1): listed by NicheNet v1; predicted
23. Crhr2 (Corticotropin-releasing hormone receptor 2): listed by NicheNet v1; predicted
24. Drd1 (Dopamine receptor D1): listed by NicheNet v1; predicted
25. Drd5 (Dopamine receptor D5): listed by NicheNet v1; predicted
26. Fshr (Follicle-stimulating hormone receptor): listed by NicheNet v1; predicted
27. Gcgr (Glucagon receptor): listed by NicheNet v1; predicted
28. Ghrhr (Growth hormone-releasing hormone receptor): listed by NicheNet v1; predicted
29. Gipr (Gastric inhibitory polypeptide receptor): listed by NicheNet v1; predicted
30. Glp1r (Glucagon-like peptide 1 receptor): listed by NicheNet v1; predicted
31. Glp2r (Glucagon-like peptide 2 receptor): listed by NicheNet v1; predicted
32. Gpbar1 (G protein-coupled bile acid receptor 1): listed by NicheNet v1; predicted
33. Gpr15 (G protein-coupled receptor 15): listed by NicheNet v1; predicted
34. Gpr150 (Probable G protein-coupled receptor 150): listed by NicheNet v1; predicted
35. Gpr176 (G protein-coupled receptor 176): listed by NicheNet v1; predicted
36. Gpr25 (C-X-C chemokine receptor GPR25): listed by NicheNet v1; predicted
37. Gpr27 (Probable G protein-coupled receptor 27): listed by NicheNet v1; predicted
38. Gpr45 (Protein carrier GPR45): listed by NicheNet v1; predicted
39. Gpr83 (G protein-coupled receptor 83): listed by NicheNet v1; predicted
40. Hrh2 (Histamine H2 receptor): listed by NicheNet v1; predicted
41. Htr4 (5-hydroxytryptamine receptor 4): listed by NicheNet v1; predicted
42. Htr6 (5-hydroxytryptamine receptor 6): listed by NicheNet v1; predicted
43. Htr7 (5-hydroxytryptamine receptor 7): listed by NicheNet v1; predicted
44. Lepr (Leptin receptor): listed by NicheNet v1; predicted
45. Lhcgr (Lutropin-choriogonadotropic hormone receptor): listed by NicheNet v1; predicted
46. Mc1r (Melanocyte-stimulating hormone receptor): listed by NicheNet v1; predicted
47. Mc2r (Adrenocorticotropic hormone receptor): listed by NicheNet v1; predicted
48. Mc3r (Melanocortin receptor 3): listed by NicheNet v1; predicted
49. Mc4r (Melanocortin receptor 4): listed by NicheNet v1; predicted
50. Mc5r (Melanocortin receptor 5): listed by NicheNet v1; predicted
51. Npsr1 (Neuropeptide S receptor): listed by NicheNet v1; predicted
52. Ptgdr (Prostaglandin D2 receptor): listed by NicheNet v1; predicted
53. Ptger2 (Prostaglandin E2 receptor EP2 subtype): listed by NicheNet v1; predicted
54. Ptger4 (Prostaglandin E2 receptor EP4 subtype): listed by NicheNet v1; predicted
55. Ptgir (Prostacyclin receptor): listed by NicheNet v1; predicted
56. Pth2r (Parathyroid hormone 2 receptor): listed by NicheNet v1; predicted
57. Ramp1 (Receptor activity-modifying protein 1): listed by NicheNet v1; predicted
58. Sctr (Secretin receptor): listed by NicheNet v1; predicted
59. Taar1 (Trace amine-associated receptor 1): listed by NicheNet v1; predicted
60. Vipr2 (Vasoactive intestinal polypeptide receptor 2): listed by NicheNet v1; predicted